Protoporphyrin-IX biosynthesis in Thermoplasma acidophilum (strain ATCC 25905 / DSM 1728 / JCM 9062 / NBRC 15155 / AMRC-C165)

Class: Porphyrin-containing compound metabolism

Sub-pathway: 5-aminolevulinate from L-glutamyl-tRNA(Glu)
Step 1 of 2: Glutamyl-tRNA reductase, gene hemA (Ta0536), UniProt Q9HKR0, EC 1.2.1.70
  (S)-4-amino-5-oxopentanoate + tRNA(Glu) + NADP(+) = L-glutamyl-tRNA(Glu) + NADPH + H(+) [RHEA:12344]
  Evidence for the pathway: by sequence model
Step 2 of 2: Glutamate-1-semialdehyde 2,1-aminomutase, gene hemL (Ta0571), UniProt Q9HKM6, EC 5.4.3.8
  (S)-4-amino-5-oxopentanoate = 5-aminolevulinate [RHEA:14265]
  Cofactors: pyridoxal 5'-phosphate
  Location: Cytoplasm

Sub-pathway: coproporphyrinogen-III from 5-aminolevulinate
Step 2 of 4: Probable porphobilinogen deaminase, gene hemC (Ta0572), UniProt Q9HKM5, EC 2.5.1.61
  4 porphobilinogen + H2O = hydroxymethylbilane + 4 NH4(+) [RHEA:13185]
  Cofactors: dipyrromethane
  Function: Tetrapolymerization of the monopyrrole PBG into the hydroxymethylbilane pre-uroporphyrinogen in several discrete steps.
Step 4 of 4: Uroporphyrinogen decarboxylase, gene hemE (Ta0310), UniProt Q9HLB9, EC 4.1.1.37
  uroporphyrinogen III + 4 H(+) = coproporphyrinogen III + 4 CO2 [RHEA:19865]
  Location: Cytoplasm
  Evidence for the pathway: by sequence model
